fructan beta-fructosidase
KEGG ortholog K03332
Symbol: fruA
EC: 3.2.1.80

Reactions catalysed
  Fructan(n+1) + H2O <=> D-Fructose + Fructan(n) (R00879)

Pathways
  Fructose and mannose metabolism (map00051)

Functional classification
  Enzymes > 3. Hydrolases > 3.2  Glycosylases > 3.2.1  Glycosidases, i.e. enzymes that hydrolyse O- and S-glycosyl compounds > 3.2.1.80  fructan beta-fructosidase

Genes in model organisms
  Bacillus subtilis subsp. subtilis 168: sacC

Cross-references
  COG: COG1621
  GO: 0051669

References
  Burne RA and Penders JE. Characterization of the Streptococcus mutans GS-5 fruA gene encoding exo-beta-D-fructosidase. Infect Immun 60:4621-32 (1992) PMID:1398976
